safranal
Mus musculus, Comparative Toxicogenomics Database, MeSH C087963

Safranal results in increased secretion of protein:
- Calca (PMID 30636360)

Interactions in context:
- 2-(1,3-dimethyl-2,6-dioxo-1,2,3,6-tetrahydro-7H-purin-7-yl)-N-(4-isopropylphenyl)acetamide inhibits the reaction [safranal results in increased secretion of CALCA protein] (PMID 30636360)
- TRPA1 gene mutant form inhibits the reaction [safranal results in increased secretion of CALCA protein] (PMID 30636360)

Effects on cell and tissue processes:
- 2-(1,3-dimethyl-2,6-dioxo-1,2,3,6-tetrahydro-7H-purin-7-yl)-N-(4-isopropylphenyl)acetamide inhibits the reaction [safranal results in increased behavioral response to pain] (PMID 30636360)
- safranal inhibits the reaction [allyl isothiocyanate results in increased behavioral response to pain] (PMID 30636360)
- safranal results in increased behavioral response to pain (PMID 30636360)
- TRPA1 gene mutant form inhibits the reaction [safranal results in increased behavioral response to pain] (PMID 30636360)
- 2-(1,3-dimethyl-2,6-dioxo-1,2,3,6-tetrahydro-7H-purin-7-yl)-N-(4-isopropylphenyl)acetamide inhibits the reaction [safranal results in increased positive regulation of release of sequestered calcium ion into cytosol], in Ganglia, Spinal, Neurons, Cells, Cultured (PMID 30636360)
- safranal results in increased positive regulation of release of sequestered calcium ion into cytosol, in Ganglia, Spinal, Neurons, Cells, Cultured (PMID 30636360)
- TRPA1 gene mutant form inhibits the reaction [safranal results in increased positive regulation of release of sequestered calcium ion into cytosol], in Ganglia, Spinal, Neurons, Cells, Cultured (PMID 30636360)
